wingless-type MMTV integration site family, member 8A (WNT8A)
Organism: Homo sapiens

Receptors in cell-cell communication lists:
FZD 1-10: listed by Kirouac 2010